Curated chemical-gene interactions, Comparative Toxicogenomics Database
Organism: Spodoptera litura

Interactions in context:
- ORCO protein affects the susceptibility to the compound (PMID 23195879)

Compound: rhodojaponin III (MeSH C069461)
